MetaCyc pathway: brominated pyrroles biosynthesis

7 reactions in ModelSEED biochemistry, ordered through shared intermediates.

1. rxn44859 | unnamed reaction | ATP + L-Proline + ACP <=> PPi + AMP + Bmp1-L-proline
2. rxn41746 | unnamed reaction | 2 ETF-Oxidized + Bmp1-L-proline <=> H+ + 2 ETF-Reduced + Bmp1-pyrrole-2-carboxylate | EC 1.3.8.14
3. rxn45851 | unnamed reaction | O2 + H+ + HBr + FADH2 + Bmp1-pyrrole-2-carboxylate <=> 2 H2O + FAD + Bmp1-monobromopyrrole-2-carboxylate
4. rxn40968 | unnamed reaction | O2 + H+ + HBr + FADH2 + Bmp1-monobromopyrrole-2-carboxylate <=> 2 H2O + FAD + Bmp1-dibromopyrrole-2-carboxylate
5. rxn43226 | unnamed reaction | O2 + H+ + HBr + FADH2 + Bmp1-dibromopyrrole-2-carboxylate <=> 2 H2O + FAD + Bmp1-tribromopyrrole-2-carboxylate
6. rxn46296 | unnamed reaction | H2O + Bmp1-tribromopyrrole-2-carboxylate <=> H+ + ACP + tribromopyrrole-2-carboxylate
7. rxn44041 | unnamed reaction | H+ + tribromopyrrole-2-carboxylate => CO2 + 2,3,4-tribromo-1H-pyrrole

Classes: Halogenated Aromatic Compound Biosynthesis; Aromatic Compound Biosynthesis

Contained in: superpathway of polybrominated aromatic compound biosynthesis